iEcE24377_1341: purine metabolism
Organism: Escherichia coli O139:H28 str. E24377A
1 reaction and 1 gene.

- ATP + DAMP ⇌ ADP + DADP in the cytosol. Deoxyadenylate kinase (EC 2.7.4.11, 2.7.4.13, 2.7.4.3), encoded by adk. Rhea 23100, 23103; KEGG R01547; MetaNetX MNXR96117.